RUVBL1 (Homo sapiens): relations recorded in Comparative Toxicogenomics Database
Pathway Commons computed the links between genes from records about chemicals. Many just mean that two genes share a chemical or a treatment in the cited papers.

RUVBL1 controls expression of RRM2.
RUVBL1 has its state changed by ABCC1 [PMID 12018890, 23052202, 26598702]; AQP7 [PMID 11972053, 32406909]; AQP9 [PMID 11972053, 15336539, 16968895, 19100828, 19341753, 23563754 and 3 more]; AS3MT [PMID 28537708, 32406909]; CSF3 [PMID 22940758, 26598702]; CTSL [PMID 23968587, 32406909]; GSTO1 [PMID 16930657, 32406909]; OGA; PNP [PMID 12928150, 19248796, 32406909]; SLC2A1 [PMID 17064664, 26598702]; SLCO1B1 [PMID 16479312, 32406909].
RUVBL1 is affected by 17beta-estradiol [PMID 31614463]; 5-aza-2'-deoxycytidine [PMID 17145863]; Arsenic Trioxide [PMID 19364129, 26598702]; Bisphenol B [PMID 34186270]; Copper [PMID 20971185]; Glyphosate [PMID 31295307]; N-methyl-N'-nitro-N-nitrosoguanidine [PMID 26921499]; Selenium [PMID 19244175]; T-2 toxin [PMID 31863870, 34581912]; acrylamide [PMID 32763439]; all-trans-retinoic acid [PMID 17051635, 33167477]; arsenite(3-) [PMID 32406909]; azoxystrobin [PMID 33512557]; benzo[a]pyrene [PMID 20064835, 20097212]; bisphenol A [PMID 34186270]; bisphenol F [PMID 34186270]; bleomycin A5 [PMID 21040473]; cobalt dichloride [PMID 19320972, 19376846, 22202117]; copper(II) sulfate [PMID 19549813]; cyclosporin A [PMID 25562108]; disodium selenite [PMID 18175754]; dopamine [PMID 24675778]; doxorubicin [PMID 29803840]; enzyme inhibitor [PMID 23301498]; ethyl methanesulfonate [PMID 23649840].
RUVBL1 is affected by geraniol [PMID 27683099]; ivermectin [PMID 32959892]; methyl methanesulfonate [PMID 23649840]; nickel atom [PMID 24768652, 25583101]; ozone [PMID 35430440]; paracetamol [PMID 21420995, 33387578]; quercetin [PMID 14750173, 30152185]; ribonucleotide; rotenone [PMID 33512557]; sodium arsenite [PMID 34032870]; urethane [PMID 28818685]; valproic acid [PMID 17292431, 23179753, 25979313, 29154799]; zinc dichloride [PMID 22202117].
RUVBL1 is in a complex with G3BP1; RRM2.